Relations of Homo sapiens SNORD34 in Comparative Toxicogenomics Database, through Pathway Commons

SNORD34 is affected by 17beta-estradiol [PMID 31614463]; Resveratrol [PMID 23557933]; alpha phellandrene [PMID 25075043]; benzo[a]pyrene [PMID 27901495]; cisplatin [PMID 27392435]; valproic acid [PMID 29154799].